Reaction: O-[S-(3R-hydroxy-15Z-tetratriacontenoylpantetheine)-4'-phosphoryl]-L-serine residue (MNXM11078) = O-[S-(2E,15Z-tetratriacontadienoylpantetheine)-4'-phosphoryl]-L-serine residue (MNXM9165) + H2O (WATER)
Mass and charge balanced.
Compounds:
- O-[S-(3R-hydroxy-15Z-tetratriacontenoylpantetheine)-4'-phosphoryl]-L-serine residue (MNXM11078; chebi:87874), C48H89N3O10PS*2, charge -1, SMILES [*]N[C@@H](COP(=O)([O-])OCC(C)(C)[C@@H](O)C(=O)NCCC(=O)NCCSC(=O)C[C@H](O)CCCCCCCCCCC/C=C\CCCCCCCCCCCCCCCCCC)C([*])=O
- O-[S-(2E,15Z-tetratriacontadienoylpantetheine)-4'-phosphoryl]-L-serine residue (MNXM9165; chebi:87875), C48H87N3O9PS*2, charge -1, SMILES [*]N[C@@H](COP(=O)([O-])OCC(C)(C)[C@@H](O)C(=O)NCCC(=O)NCCSC(=O)/C=C/CCCCCCCCCCC/C=C\CCCCCCCCCCCCCCCCCC)C([*])=O
- H2O (WATER; mnx:WATER), H2O, charge 0, SMILES [H]O[H]

The same reaction in each source database:
- MetaCyc: a cis-delta15-3-hydroxyC34:1-[acp] => a trans-delta2-cis-delta15-C34:2-[acp] + H2O
- ModelSEED: a cis-delta15-3-hydroxyC34:1-[acp] = H2O + a trans-delta2-cis-delta15-C34:2-[acp]

Names: cis-delta15-3-hydroxyC34:1-[acyl-carrier protein] dehydratase; RXN1G-377.c
EC numbers: 4.2.1.M1
Source identifiers: MetaCyc RXN1G-377, ModelSEED rxn26642
MetaNetX MNXR123558
